Gautam2020-Metabolic network of Thermotoga sp. Strain RQ7 (BioModels BIOMD0000001092): Ubiquinone and other terpenoid-quinone biosynthesis
Organism: Thermotoga sp. RQ7
1 reaction and 4 genes.
The model assigns no subsystems; reactions are grouped by the KEGG pathway of their KEGG reaction, so a group may be only a fragment of its pathway.

- 2_Oxoglutarate + L-Tyrosine <=> 3-(4-Hydroxyphenyl)pyruvate + L-Glutamate in the cytosol. Tyrosine transaminase (EC 2.6.1.57, 2.6.1.5, 2.6.1.9, 2.6.1.1), encoded by TRQ7_RS08970 or TRQ7_RS05770 or TRQ7_RS07945 or TRQ7_RS08530.